An optically active isochroman-2H-chromene conjugate potently suppresses neuronal oxidative injuries associated with the PI3K/Akt and MAPK signaling pathways
An optically active isochroman-2H-chromene conjugate potently suppresses neuronal oxidative injuries associated with the PI3K/Akt and MAPK signaling pathways. Ling-xue Tao, et al. Acta Pharmacol Sin. 2021 Jan;42(1):36-44. PMC7921582, F7

Schematic diagram of the beneficial effects of JE-133 against H2O2-induced neurotoxicity and the potential mechanisms. H2O2 exposure induces intracellular oxidative stress, which triggers the overphosphorylation of the MAPK pathway proteins ERK1/2, P38 and JNK, and induces the upregulation of Akt phosphorylation, consequently activating neuronal apoptosis and ultimately leading to neuronal damage. JE-133 prevents H2O2-induced neuronal damage, which might be mediated by the downregulation of ERK1/2 and P38 phosphorylation and associated with the PI3K/Akt pathway. The dual regulatory effects on the PI3K/Akt and MAPK pathways might synergistically contribute to the neuroprotective effects of JE-133

Automatic matches of the figure's words to Homo sapiens gene names (unchecked): MAPK1, MAPK3, MAPK11, MAPK12, MAPK13, MAPK14, MAPK8, MAPK9, MAPK10, CRK, AIMP2, GRAP2, AHSA1, POLDIP2, EPHB2, AKT1, AKT2, AKT3, PIK3CA, PIK3CB, PIK3CD, PIK3CG, PIK3R3, PIK3R4, PIK3R5, PIK3R6, PIK3R1, PIK3R2
